# putative membrane protein
KEGG ortholog K08975

## Functional classification
  KEGG Orthology (KO) > Not Included in Pathway or Brite > Poorly characterized > General function prediction only

## Cross-references
  COG: COG2237
